MNXR143705: 4-hydroxy-2,5-dimethylfuran-3(2H)-one:NADP+ oxidoreductase

Reaction: H(+) + 4-hydroxy-5-methyl-2-methylenefuran-3(2H)-one + NADPH = NADP(+) + 4-hydroxy-2,5-dimethyl-furan-3(2H)-one
Mass and charge balanced.
EC numbers: 1.3.1.105 (2-methylene-furan-3-one reductase)

The same reaction in each source database:
- KEGG R10593 (4-hydroxy-2,5-dimethylfuran-3(2H)-one:NADP+ oxidoreductase): 4-Hydroxy-2,5-dimethylfuran-3(2H)-one + NADP+ <=> 4-Hydroxy-5-methyl-2-methylenefuran-3(2H)-one + NADPH + H+
- Rhea 39111: 4-hydroxy-2,5-dimethyl-furan-3(2H)-one + NADP(+) = 4-hydroxy-5-methyl-2-methylenefuran-3(2H)-one + NADPH + H(+)
- ModelSEED rxn25668 (RXN-9563.c; 4-hydroxy-2,5-dimethylfuran-3(2H)-one:NADP+ oxidoreductase): NADPH + H+ + (2E)-ethylidene-4-hydroxy-5-methyl-3(2H)-furanone = NADP + 4-hydroxy-2,5-dimethyl-3(2H)-furanone
